MNXR122641: reaction in the MetaNetX namespace

Reaction: 1,4-naphthoquinone (MNXM1363365) + CO2 (MNXM13) + a reduced two electron carrier (MNXM36) = 1,4-dihydroxy-2-naphthoate (MNXM552) + Acceptor (MNXM8975)
Not balanced or not checked.
Compounds:
- 1,4-naphthoquinone (MNXM1363365; chebi:27418), C10H6O2, charge 0, SMILES O=C1C=CC(=O)C2=CC=CC=C12
- CO2 (MNXM13; chebi:16526), CO2, charge 0, SMILES O=C=O
- a reduced two electron carrier (MNXM36; metacycM:Donor-H2), H4*, charge 0, SMILES [H][*]([H])([H])[H]
- 1,4-dihydroxy-2-naphthoate (MNXM552; chebi:11173), C11H7O4, charge -1, SMILES O=C([O-])C1=C(O)C2=C(C=CC=C2)C(O)=C1
- Acceptor (MNXM8975; keggC:C00028)

The same reaction in each source database:
- MetaCyc RXN-9098: 1,4-dihydroxy-2-naphthoate + an oxidized electron carrier + H+ => a reduced two electron carrier + 1,4-naphthoquinone + CO2
- ModelSEED rxn46172: H+ + 1-4-Dihydroxy-2-naphthoate + Acceptor = CO2 + 1,4-Naphthoquinone + Donor-H2
